NEK2 (NIMA (never in mitosis gene a)-related kinase 2)
Signalling relations curated in SPIKE. Organism: Homo sapiens.

- Upstream: E2F4 inhibits (-) NEK2 by transcription regulation. Generated from Curie catalysis cre1143 and reaction (re1143) [Calzone 2008, PMID 18319725]
- Upstream: APC/C-CDC20 inhibits (-) NEK2 by ubiquitination [Castro 2005, PMID 15678131]
- Downstream: NEK2 activates (+) SGO1 by phosphorylation [Fu 2007, PMID 17621308]
- Downstream: NEK2 activates (+) CNTROB by phosphorylation [Jeong 2007, PMID 17535851]
- Downstream: NEK2 activates (+) NDC80 by phosphorylation [Kang 2009, PMID 19228686]
- Downstream: NEK2 activates (+) CEP250 by phosphorylation [Mayor 2002, PMID 12140259]
- Downstream: NEK2 activates (+) CTNNB1 by phosphorylation [Bahmanyar 2008, PMID 18086858]
- Downstream: NEK2 activates (+) NEK11 by phosphorylation [Noguchi 2004, PMID 15161910]
- Interacts with: CDC27 (Y2H) [PMID 16648845, 17145710]; RHOB (Y2H) [PMID 19637314]; NEK11 (Y2H) [PMID 17145710]